MNXR165992: glycerol-3-phosphate dehydrogenase

Reaction: a quinol (MNXM56807) + dihydroxyacetone phosphate (MNXM77) = sn-glycerol 3-phosphate (MNXM66) + a quinone (MNXM740099)
Mass and charge balanced.
Compounds:
- a quinol (MNXM56807; chebi:24646), C6H2O2*4, charge 0, SMILES [*]C1=C([*])C(O)=C([*])C([*])=C1O
- dihydroxyacetone phosphate (MNXM77; chebi:57642), C3H5O6P, charge -2, SMILES O=C(CO)COP(=O)([O-])[O-]
- sn-glycerol 3-phosphate (MNXM66; chebi:57597), C3H7O6P, charge -2, SMILES O=P([O-])([O-])OC[C@H](O)CO
- a quinone (MNXM740099; chebi:132124), C6O2*4, charge 0, SMILES [*]C1=C([*])C(=O)C([*])=C([*])C1=O
EC numbers: 1.1.5.3 (glycerol-3-phosphate dehydrogenase)

The same reaction in each source database:
- Rhea 18977: a quinone + sn-glycerol 3-phosphate = dihydroxyacetone phosphate + a quinol
